Organism: Homo sapiens

Receptors in cell-cell communication lists:
[this ligand] (Claudin-24): listed by NicheNet v1, NicheNet v2

Ligand: CLDN24
Protein name: Claudin-24